# C1b-C2b:*-*:C1b+C5a-C2c+C5a; C1b-C2c:*-X:C1b+C6a-C2b+C6a
KEGG reaction class RC01689 (atom-type changes at the reaction centre, the different atoms and the matched atoms)

## Substrate-product pairs
- 2,5-Dichloro-4-oxohex-2-enedioate / 2-Chloro-3-oxoadipate

## Reactions
- 2,5-Dichloro-4-oxohex-2-enedioate + 2 NADH + 2 H+ <=> 2-Chloro-3-oxoadipate + Hydrochloric acid + 2 NAD+ (R06848)

## Pathways
- Chlorocyclohexane and chlorobenzene degradation (rn00361)
- Metabolic pathways (rn01100)
- Microbial metabolism in diverse environments (rn01120)

## Orthologs
- maleylacetate reductase [EC:1.3.1.32] (K00217)
